Chitin degradation in Rattus norvegicus (Rat)

Class: Glycan degradation

Member: Di-N-acetylchitobiase, gene Ctbs, UniProt Q01460, EC 3.2.1.-
  N,N'-diacetylchitobiose + H2O => 2 N-acetyl-D-glucosamine [RHEA:30671] PMID:2751306
  alpha-di-N-acetylchitobiose + H2O => N-acetyl-beta-D-glucosamine + N-acetyl-alpha-D-glucosamine [RHEA:85211]
  alpha-tri-N-acetylchitotriose + H2O => beta-di-N-acetylchitobiose + N-acetyl-alpha-D-glucosamine [RHEA:85207]
  alpha-tetra-N-acetylchitotetraose + H2O => beta-tri-N-acetylchitotriose + N-acetyl-alpha-D-glucosamine [RHEA:85203]
  alpha-penta-N-acetylchitopentaose + H2O => beta-tetra-N-acetylchitotetraose + N-acetyl-alpha-D-glucosamine [RHEA:85199]
  alpha-hexa-N-acetylchitohexaose + H2O => beta-penta-N-acetylchitopentaose + N-acetyl-alpha-D-glucosamine [RHEA:85195]
  alpha-D-Man-(1->3)-[alpha-D-Man-(1->6)]-beta-D-Man-(1->4)-beta-D-GlcNAc-(1->4)-D-GlcNAc + H2O => alpha-D-Man-(1->3)-[alpha-D-Man-(1->6)]-beta-D-Man-(1->4)-D-GlcNAc + N-acetyl-D-glucosamine [RHEA:84983]
  Location: Lysosome
  Evidence for the pathway: experimental (PMID:2751306)
